A drug

[Properties]
Formula: C19H17ClFN3O5S
Exact mass: 453.0561
Mol weight: 453.87

[Efficacy]
Antibacterial, Cell wall biosynthesis inhibitor

[Targets]
penicillin binding protein

[Pathways of the targets]
Peptidoglycan biosynthesis (ko00550)

[Class]
Antibacterial
DG01710  beta-Lactam antibiotic
DG01713  Penicillin skeleton group
DG01480  Penicillin
DG01779  beta-Lactamase resistant penicillin

The drug described above: Floxacillin (USAN)
KEGG drug D04196
Also called: Flucloxacillin (INN); Floxapen (TN)

[Classification]
Anatomical Therapeutic Chemical (ATC) classification > J ANTIINFECTIVES FOR SYSTEMIC USE > J01 ANTIBACTERIALS FOR SYSTEMIC USE > J01C BETA-LACTAM ANTIBACTERIALS, PENICILLINS > J01CF Beta-lactamase resistant penicillins > J01CF05 Flucloxacillin
Drug groups > Antibacterial > DG01710  beta-Lactam antibiotic > DG01713  Penicillin skeleton group > DG01480  Penicillin > DG00543  Flucloxacillin
Drug groups > Antibacterial > DG01779  beta-Lactamase resistant penicillin > DG00543  Flucloxacillin
Antimicrobials > Antibacterials > Cell wall biosynthesis inhibitor, beta-lactam > beta-Lactamase resistant penicillin

[Comment]
Same as: C11748
ATC code: J01CF05
Chemical structure group: DG00543

[Cross-references]
CAS: 5250-39-5
PubChem: 47206142
ChEBI: 5098
LigandBox: D04196
J-GLOBAL: J8.825K
